Reaction: Maltodecaose + H2O = Maltononaose + D-glucose
Mass and charge balanced.
Compounds:
- Maltodecaose (MNXM1103696; biggM:CE2839), C60H102O51, charge 0, SMILES OC[C@@H]1O[C@@H](O[C@@H]2[C@@H](O)[C@H](O)[C@H](O[C@@H]3[C@@H](O)[C@H](O)[C@H](O[C@@H]4[C@@H](O)[C@H](O)[C@H](O[C@@H]5[C@@H](O)[C@H](O)[C@H](O[C@@H]6[C@@H](O)[C@H](O)[C@H](O[C@H]7[C@H](O)[C@@H](O)[C@@H](O[C@H]8[C@H](O)[C@@H](O)[C@@H](O[C@H]9[C@H](O)[C@@H](O)[C@@H](O[C@H]%10[C@H](O)[C@@H](O)C(O)O[C@@H]%10CO)O[C@@H]9CO)O[C@@H]8CO)O[C@@H]7CO)O[C@H]6CO)O[C@H]5CO)O[C@H]4CO)O[C@H]3CO)O[C@H]2CO)[C@@H](O)[C@H](O)[C@H]1O
- H2O (WATER; mnx:WATER), H2O, charge 0, SMILES [H]O[H]
- Maltononaose (MNXM1103698; biggM:CE2838), C54H92O46, charge 0, SMILES OC[C@@H]1O[C@@H](O[C@@H]2[C@@H](O)[C@H](O)[C@H](O[C@@H]3[C@@H](O)[C@H](O)[C@H](O[C@@H]4[C@@H](O)[C@H](O)[C@H](O[C@@H]5[C@@H](O)[C@H](O)[C@H](O[C@H]6[C@H](O)[C@@H](O)[C@@H](O[C@H]7[C@H](O)[C@@H](O)[C@@H](O[C@H]8[C@H](O)[C@@H](O)[C@@H](O[C@H]9[C@H](O)[C@@H](O)C(O)O[C@@H]9CO)O[C@@H]8CO)O[C@@H]7CO)O[C@@H]6CO)O[C@H]5CO)O[C@H]4CO)O[C@H]3CO)O[C@H]2CO)[C@@H](O)[C@H](O)[C@H]1O
- D-glucose (MNXM1364061; chebi:4167), C6H12O6, charge 0, SMILES OC[C@H]1OC(O)[C@H](O)[C@@H](O)[C@@H]1O

The same reaction in each source database:
- BiGG: D-Glucose + Maltononaose = H2O H2O + Maltodecaose
- VMH: Water + maltodecaose => D-glucose + maltononaose

Names: Alpha-Amylase

Source identifiers: BiGG RE0958E, VMH RE0958E
MetaNetX MNXR103497
